polymethylated quercetin glucoside biosynthesis I - quercetin series (Chrysosplenium)

Source: MetaCyc pathway diagram

Identifier: PWY-7150

Processes:
1. 3-O-methylquercetin + SAM => SAH + 3,7-dimethylquercetin
   catalysed by: flavonol 7/4'-methyltransferase; 3-O-methylquercetin 7-O-methyltransferase (inhibited by 3,7-dimethylquercetin, Ca2+, Co2+, SAH, p-chloromercuribenzoate, Cu2+, N-ethylmaleimide, Zn2+)
2. 3,7-dimethylquercetin + SAM => H+ + SAH + 3,7,4'-trimethylquercetin
   catalysed by: 3,7dimethylquercetin/quercetagetin 4'-O-methyltransferase (inhibited by p-chloromercuribenzoate, 3,7,4'-trimethylquercetin, SAH, N-ethylmaleimide)
3. O2 + 3,7,4'-trimethylquercetin + NADPH + H+ => H2O + NADP+ + 2'-hydroxy 3,7,4'-trimethylquercetin
4. 2'-hydroxy 3,7,4'-trimethylquercetin + SAM => 2'-hydroxy 3,7,3',4'-tetramethylquercetin + SAH + H+
   catalysed by: methyl-quercetin/quercetagetin 3'/5'-O-methyltransferase (inhibited by p-chloromercuribenzoate, Ni2+)
5. 2'-hydroxy 3,7,3',4'-tetramethylquercetin + UDP-α-D-glucose => 3,7,3',4'-tetramethylquercetin 2'-O-β-D-glucoside + UDP + H+
   catalysed by: flavonol 2'-O-glucosyltransferase (inhibited by mercuriphenyl acetate, 3,7,3',4'-tetramethylquercetin 2'-O-β-D-glucoside, N-ethylmaleimide, Fe2+, p-chloromercuribenzoate, Cu2+, Zn2+)
6. UDP-α-D-glucose + 2'-hydroxy 3,7,4'-trimethylquercetin => UDP + 3,7,4'-trimethylquercetin 2'-O-β-D-glucoside + H+
   catalysed by: flavonol 2'-O-glucosyltransferase (inhibited by mercuriphenyl acetate, Cu2+, Zn2+, N-ethylmaleimide, 3,7,4'-trimethylquercetin 2'-O-β-D-glucoside, p-chloromercuribenzoate, Fe2+)
7. SAM + 3,7,4'-trimethylquercetin 2'-O-β-D-glucoside => H+ + 3,7,3',4'-tetramethylquercetin 2'-O-β-D-glucoside + SAH
   catalysed by: methyl-quercetin/quercetagetin glucoside 2'/3'-Omethyltransferase (inhibited by N-ethylmaleimide, mercuriphenyl acetate, Zn2+)
8. 3,7,4'-trimethylquercetin + SAM => 3,7,3',4'-tetramethylquercetin + H+ + SAH
   catalysed by: methyl-quercetin/quercetagetin 3'/5'-O-methyltransferase (inhibited by p-chloromercuribenzoate, Ni2+)
9. 3,7,4'-trimethylquercetin + O2 + 2-oxoglutarate => CO2 + succinate + 3,7,4'-trimethylquercetagetin
   catalysed by: flavonol 6-hydroxylase (inhibited by 3,7,4'-trimethylquercetagetin, EDTA)
